MNXR113306: (3S)-2,3-epoxy-2,3-dihydrosqualene mutase (cyclizing, glutinol-forming)

Reaction: glutinol (MNXM5773) = (S)-2,3-epoxysqualene (MNXM727928)
Mass and charge balanced.
Compounds:
- glutinol (MNXM5773; chebi:63462), C30H50O, charge 0, SMILES CC1(C)CC[C@]2(C)CC[C@]3(C)[C@H]4CC=C5[C@@H](CC[C@H](O)C5(C)C)[C@]4(C)CC[C@@]3(C)[C@@H]2C1
- (S)-2,3-epoxysqualene (MNXM727928; chebi:15441), C30H50O, charge 0, SMILES CC(C)=CCC/C(C)=C/CC/C(C)=C/CC/C=C(\C)CC/C=C(\C)CC[C@@H]1OC1(C)C
EC numbers: 5.4.99.49 (glutinol synthase)

The same reaction in each source database:
- KEGG R09909 ((3S)-2,3-epoxy-2,3-dihydrosqualene mutase (cyclizing, glutinol-forming)): (S)-2,3-Epoxysqualene <=> Glutinol
- MetaCyc RXN-12099: (3S)-2,3-epoxy-2,3-dihydrosqualene => glutinol
- Rhea 31859: (S)-2,3-epoxysqualene = glutinol
- ModelSEED rxn16747 ((3S)-2,3-epoxy-2,3-dihydrosqualene mutase (cyclizing, glutinol-forming); R09909; glutinol synthase): Squalene 2,3-oxide = Glutinol
